One subsystem of Curated model of A. baumannii ATCC 19606 (BioModels MODEL2406250008), a genome-scale metabolic model of Acinetobacter baumannii ATCC 19606 = CIP 70.34 = JCM 6841: 5 reactions and 6 genes.

- External Spermidine [extracellular] + ATP [cytoplasm] -> Spermidine [cytoplasm] + ADP [cytoplasm] + Orthophosphate [cytoplasm]. gamma-L-glutamyl-L-cysteinyl-glycine:spermidine ligase (ADP-forming) (EC 6.3.1.8, 6.3.1.9), no gene assigned.
- Glutathione + H2O -> Cys-Gly + L-Glutamate in the cytoplasm. Glutathione gamma-glutamylaminopeptidase (EC 2.3.2.2), encoded by PROKKA_00137.
- ATP + L-Glutamate + L-Cysteine -> ADP + Orthophosphate + gamma-L-Glutamyl-L-cysteine in the cytoplasm. L-glutamate:L-cysteine gamma-ligase (ADP-forming) (EC 6.3.2.2), encoded by PROKKA_01266.
- ATP + gamma-L-Glutamyl-L-cysteine + Glycine -> ADP + Orthophosphate + Glutathione in the cytoplasm. gamma-L-glutamyl-L-cysteine:glycine ligase (ADP-forming) (EC 6.3.2.3), encoded by PROKKA_01237.
- Cys-Gly + H2O -> L-Cysteine + Glycine in the cytoplasm. L-Cysteinylglycine dipeptidase (EC 3.4.11.1, 3.4.11.2, 3.4.11.23, 3.4.13.-), encoded by PROKKA_02550 or PROKKA_00895 or PROKKA_02353.

Genes: PROKKA_00137, PROKKA_01237, PROKKA_01266, PROKKA_02550, PROKKA_00895, PROKKA_02353

Subsystem: Glutathione metabolism; rn01100 Metabolic pathways